EIF4A2: innate immunity interactions
Curated in InnateDB. Organism: Homo sapiens.

- EIF4E interacts with EIF4A2 (physical association). anti tag coimmunoprecipitation, kidney cell line, PMID 17353931; affinity chromatography technology, PMID 17353931